MMP23B: pathway-derived functional interactions
Reactome functional interaction network. Organism: Homo sapiens.

- MMP23B acts on [catalysis] ACTA1, ACTA2, ACTB, ACTBL2, ACTC1, ACTG1, ACTG2, ACTR2, CDH1, CDH3, CTNNA1, CTNNA2, CTNNB1, JUP.